Curated chemical-gene interactions, Comparative Toxicogenomics Database
Organism: Mus musculus

The compound results in increased expression of mRNA:
- Fasn, Lpl, Pparg (PMID 39955080)

The compound affects the expression of mRNA:
- Npvf (PMID 20381503)
- Srebf1 (PMID 39955080)

The compound results in increased secretion of protein:
- Adipoq (PMID 39955080)

The compound results in increased expression of protein:
- Cebpa (PMID 39955080)

The compound results in increased activity of protein:
- Gapdh (PMID 39955080)

The compound results in decreased expression of protein:
- Srebf1 (PMID 39955080)

Interactions in context:
- [the compound co-treated with Caffeine deficiency] results in increased expression of ADORA1 mRNA (PMID 29107002)
- [the compound co-treated with Caffeine] results in decreased expression of ADORA1 mRNA (PMID 29107002)
- the compound results in decreased phosphorylation of and results in decreased activity of CREB1 protein (PMID 20122921)
- DBH protein promotes the reaction [the compound results in increased abundance of Serotonin] (PMID 15148402)
- the compound results in increased phosphorylation of and results in increased activity of NTRK2 protein (PMID 21666748)
- [the compound co-treated with Caffeine] results in decreased expression of SLC6A15 mRNA (PMID 29107002)
- SLC6A3 mutant form promotes the reaction [the compound results in increased abundance of Dopamine] (PMID 14691264)

Effects on cell and tissue processes:
- [Caffeine results in increased response to antidepressant] which results in increased susceptibility to the compound (PMID 29107002)
- the compound inhibits the reaction [DDT results in decreased serotonin biosynthetic process], in Brain (PMID 28263910)

Compound: Citalopram (MeSH D015283)
